Slc29a2: innate immunity interactions
Curated in InnateDB. Organism: Mus musculus.

- Stat4 interacts with Slc29a2 (transcriptional regulation; Slc29a2 dna). chromatin immunoprecipitation array, CD4-positive helper T cell, PMID 19710469